# Ski oncogene (gene SKI, UniProt P12755, HMDBP14460); also called Proto-oncogene c-Ski

Organism: Homo sapiens
Specific function: May play a role in terminal differentiation of skeletal muscle cells but not in the determination of cells to the myogenic lineage. Functions as a repressor of TGF-beta signaling.
Domains: c-SKI_SMAD_bind (PF08782), Ski_Sno (PF02437)

## Associated metabolites
TGF-beta

## Gene Ontology
Biological process: myotube differentiation; positive regulation of Wnt receptor signaling pathway; bone morphogenesis; negative regulation of osteoblast differentiation; camera-type eye morphogenesis; neural tube closure; skeletal muscle fiber development; olfactory bulb development; positive regulation of DNA binding; transforming growth factor beta receptor signaling pathway; somatic stem cell maintenance; camera-type eye development; negative regulation of transforming growth factor beta receptor signaling pathway; nose morphogenesis; negative regulation of Schwann cell proliferation; negative regulation of activin receptor signaling pathway; lens morphogenesis in camera-type eye; anterior/posterior axis specification; cell motility; SMAD protein signal transduction; embryonic limb morphogenesis; negative regulation of BMP signaling pathway; myelination in peripheral nervous system; positive regulation of transcription from RNA polymerase II promoter; retina development in camera-type eye; transcription, DNA-dependent; negative regulation of cell proliferation; negative regulation of transcription from RNA polymerase II promoter; face morphogenesis; palate development; negative regulation of fibroblast proliferation
Cellular component: centrosome; cytoplasm; nucleus; nucleoplasm; transcription factor complex; transcriptional repressor complex; nuclear body; PML body; protein-containing complex
Molecular function: histone deacetylase inhibitor activity; SMAD binding; zinc ion binding; RNA polymerase II core promoter proximal region sequence-specific DNA binding; protein kinase binding; repressing transcription factor binding; DNA-binding transcription factor activity, RNA polymerase II-specific; identical protein binding; ubiquitin protein ligase binding; DNA-binding transcription repressor activity, RNA polymerase II-specific; protein domain specific binding

## References
PMID 16710414, PMID 19690332, PMID 19413330, PMID 19049980, PMID 12874272, PMID 23186163, PMID 2762147, PMID 23103230, PMID 23023332, PMID 24357594